TIAM1: innate immunity interactions
Curated in InnateDB. Organism: Homo sapiens.

TIAM1 physically interacts with HRAS (physical interaction). anti tag coimmunoprecipitation, kidney cell line, PMID 12134164